Regulon: RhaR regulon
Organism: Klebsiella pneumoniae subsp. pneumoniae MGH 78578
Source: RegPrecise 3
Regulator type: Transcription factor
Regulation mode: activator
Size: 2 genes in 1 operons
Method: comparative genomics reconstruction; positions are relative to the first gene's start codon
Biological process: Rhamnose utilization
Effector: Rhamnose
Regulator family: AraC
Regulator locus tag: KPN_04215
Regulog: RhaR - Enterobacteriales

Regulated operons:
Operon rhaS-rhaR
  Site: TTCTTGAAAAAGCGGCA-(17)-GGTCAAAAATTGAAGGC at -118 (score 9.6)
  rhaS (KPN_04214): L-rhamnose operon transcriptional activator RhaS, AraC family
  rhaR (KPN_04215): L-rhamnose operon transcriptional activator RhaR, AraC family
